MNXR177097: RXN-8163.c

Reaction: D-lysine (MNXM1364269) = Delta(1)-piperideine-2-carboxylate (MNXM911)
Not balanced or not checked.

The same reaction in each source database:
- ModelSEED rxn24658 (RXN-8163.c): D-Lysine = delta1-Piperideine-2-carboxylate
